MNXR154967: Transport of Prostaglandin E3, Lactate Antiport

Reaction: (S)-lactate [side 1] + Prostaglandin E3 [side 2] = (S)-lactate [side 2] + Prostaglandin E3 [side 1]
Mass and charge balanced. Transport between compartments.

The same reaction in each source database:
- BiGG C06439t (Transport of Prostaglandin E3, Lactate Antiport): L-Lactate [cytosol] + Prostaglandin E3 [extracellular] = L-Lactate [extracellular] + Prostaglandin E3 [cytosol]
